Complex: NR3C1-NR4A2 complex
Species: Homo sapiens
Database: CORUM
Description: Formation of the complex is ligand-dependent. The glucocorticoid receptor (NR3C1; GR) antagonizes Nur response element (NurRE)-dependent transcription induced by the Nur factors NGFI-B (NR4A1), NURR1 (NR4A2) and NOR1 (NR4A3). Vice versa, NURR1 represses GR and glucocorticoid response element (GRE)-dependent transcription. In AtT-20 cells, the existence of the NR3C1-NR4A2 complex was shown in vivo.
Synonyms: GR-NURR1 complex
Functions: nucleus; regulation of DNA-templated transcription; cellular response to glucocorticoid stimulus
Drugs: Using luciferase reporter gene experiments in AtT-20 cells, it was shown that dexamethasone inhibits the transcriptional activity of NR4A2 (NURR1) (PMID: 15591535).
Cell line: in vitro
Purification: coimmunoprecipitation; gst pull down
Reference: PMID 15591535

Subunits (2):
- NR3C1 (nuclear receptor subfamily 3 group C member 1): Glucocorticoid receptor
- NR4A2 (nuclear receptor subfamily 4 group A member 2): Nuclear receptor subfamily 4 group A member 2
